A compound

[Properties]
  Formula: C20H28O3
  Exact mass: 316.2038
  Mol weight: 316.43

[Reactions]
  Ferruginol + 3 [Reduced NADPH---hemoprotein reductase] + 3 Oxygen <=> this compound + 3 [Oxidized NADPH---hemoprotein reductase] + 4 H2O (R11989, EC 1.14.14.61)

[Pathways]
  Diterpenoid biosynthesis (map00904)
  Biosynthesis of secondary metabolites (map01110)

[Classification]
  Phytochemical compounds > Terpenoids > Diterpenoids (C20) > Others

The compound described above: Pisiferic acid
KEGG compound C09163

[Cross-references]
  CAS: 67494-15-9
  PubChem: 11355
  ChEBI: 70576
  KNApSAcK: C00003470
  J-GLOBAL: J640.712I
